Caption: AMPK Activation by ATIC Knockdown. Inhibition of ATIC expression by shRNAleads to an increase in endogenous AICAR, which activates AMPK and inhibits its downstream pathway mTOR-S6 K1-S6. Finally, ATIC knockdown leads to decrease in cell proliferation and migration and increase in cell apoptosis.
Paper: Bifunctional enzyme ATIC promotes propagation of hepatocellular carcinoma by regulating AMPK-mTOR-S6 K1 signaling. Minjing Li, et al. Cell Commun Signal. 2017;15:52. PMC5732395, Fig. 7
Pathway figure: AMPK Activation by ATIC Knockdown
